Updated role of ABA in seed maturation, dormancy, and germination
Updated role of ABA in seed maturation, dormancy, and germination. Faiza Ali, et al. J Adv Res. 2022 Jan;35:199-214. PMC8721241, F2

The ABA signaling pathway is involved in seed development. Left, in the absence of ABA: Receptors PYLs release and activate protein phosphatase 2C (PP2C) such as ABI1/2 and AGH1/3. Downstream SNF1-RELATED PROTEIN KINASE subfamily (SnRK2s) genes are inactivated by active PP2C which leads to premature germination and the non-dormant seed through repression of lots of transcription factors such as ABI1/2/3/4/5 and bZIP67. Right, in the presence of ABA: Receptors PYR/PYL/RCAR bind ABA and PP2C together to inhibit the activity of PP2C, which release the activity of SnRK2s and downstream transcription factors such as ABI3 by protein phosphorylation, then regulate downstream genes SGR1/2 function to mediate seed de-greening process. Additionally, the active LAFL (ABI3, FUS3, LEC1, and LEC2) network by ABA along with WRI1 regulates the At2S3 gene; an active bZIP22 function downstream of SnRK2s to promote gene transcription of 27-kD γ-zein for protein reserve accumulation in the seed. Along with seed de-greening and storage product accumulation, SnRK2s function upstream of ABI3/5 and ABFs to regulate LEAs and HSPs that are pivotal for desiccation tolerance. In other branches, DOG1 also plays a role upstream of ABI3/5/ABFs as well as functions as a repressor of PP2Cs (AHG1/3) to involve seed desiccation tolerance acquirement. In combination, all key ABA signaling components (SnRK2s, ABI3, ABI4, ABI5, ZmbZIP22, bZIP67, and ABFs) are involved in storage product accumulation, de-greening, and desiccation tolerance with different function pathways to provide a mature and dormant seed. Letters “P” and “T” in the color circles indicate the two manners of protein phosphorylation and gene transcription regulation, respectively. Activated and repressive effects are shown by arrows and bars, respectively.
